UDP-N-acetylmuramoyl-L-Ala-D-gamma-Glu-6-carboxy-L-Lys-(D-Ala)2 (cpd02932) in ModelSEED biochemistry

formula C41H61N9O28P2, charge -4, mass 1175.0; SMILES CC(=O)N[C@H]1[C@@H](OP(=O)([O-])OP(=O)([O-])OC[C@H]2O[C@@H](n3ccc(=O)[nH]c3=O)[C@H](O)[C@@H]2O)O[C@H](CO)[C@@H](O)[C@@H]1O[C@H](C)C(=O)N[C@@H](C)C(=O)N[C@H](CCC(=O)N[C@@H](CCC[C@@H]([NH3+])C(=O)[O-])C(=O)N[C@H](C)C(=O)N[C@H](C)C(=O)[O-])C(=O)[O-]; InChIKey IMWOXEZVYQDRDF-MCZXNMLPSA-J

Synonyms: UDP-Mur2Ac-L-Ala-gamma-D-Glu-A2pm-D-Ala-D-Ala; UDP-MurNAc-L-Ala-gamma-D-Glu-meso-DAP-D-Ala-D-Ala; UDP-N-acetyl-alpha-D-muramoyl-L-alanyl-gamma-D-glutamyl-meso-2,6-diaminopimeloyl-D-alanyl-D-alanine; UDP-N-acetylmuramoyl-L-alanyl-D-gamma-glutamyl-6-carboxy-L-lysyl-D- alanyl-D-alanine; UDP-N-acetylmuramoyl-L-alanyl-D-gamma-glutamyl-6-carboxy-L-lysyl-D-alanyl-D-alanine; UDP-N-acetylmuramoyl-L-alanyl-D-glutamyl-6-carboxy-L-lysyl-D-alanyl-D-alanine; UDP-N-acetylmuramoyl-L-alanyl-D-glutamyl-meso-2,6-diaminoheptanedioate- D-alanyl-D-alanine; UDP-N-acetylmuramoyl-L-alanyl-D-glutamyl-meso-2,6-diaminopimeloyl-D-alanyl-D-alanine

KEGG C04882; MetaCyc C1; ChEBI 61386; BiGG uggmda, ugmda

Formed in:
- UDP-N-acetylmuramoyl-L-Ala-D-gamma-Glu-6-carboxy-L-Lys-(D-Ala)2 [outside] <=> UDP-N-acetylmuramoyl-L-Ala-D-gamma-Glu-6-carboxy-L-Lys-(D-Ala)2 [inside] (rxn29893)
- ATP + Ala-Ala + UDP-N-acetylmuramoyl-L-alanyl-D-gamma-glutamyl-meso-2-6-diaminopimelate <=> ADP + Phosphate + H+ + UDP-N-acetylmuramoyl-L-Ala-D-gamma-Glu-6-carboxy-L-Lys-(D-Ala)2 (rxn39472)
Consumed in:
- UDP-N-acetylmuramoyl-L-Ala-D-gamma-Glu-6-carboxy-L-Lys-(D-Ala)2 + di-trans,poly-cis-Undecaprenyl phosphate <=> UMP + Undecaprenyl-diphospho-N-acetylmuramoyl-L-alanyl-D-glutamyl-meso-2-6-diaminopimeloyl-D-alanyl-D-alanine (rxn20546, EC 2.7.8.13)
- Decaprenol phosphate + UDP-N-acetylmuramoyl-L-Ala-D-gamma-Glu-6-carboxy-L-Lys-(D-Ala)2 <=> UMP + N-acetylmuramoyl-pentapeptide-diphospho-decaprenol (rxn21322, EC 2.7.8.-)
- H2O + UDP-N-acetylmuramoyl-L-Ala-D-gamma-Glu-6-carboxy-L-Lys-(D-Ala)2 <=> D-Alanine + UDP-N-acetylmuramoyl-L-Ala-D-gamma-Glu-6-carboxy-L-Lys-D-Ala (rxn39923, EC 3.4.17.8)